Organism: Homo sapiens
Cofactors: Calcium
EC: 3.1.1.4

Function:
Calcium-dependent phospholipase A2 that selectively hydrolyzes glycerophospholipids in the sn-2 position with a preference for arachidonoyl phospholipids. Has a much weaker activity than PLA2G4A. Isoform 3 has calcium-dependent activity against palmitoyl-arachidonyl-phosphatidylethanolamine and low level lysophospholipase activity but no activity against phosphatidylcholine. Isoform 5 does have activity against phosphatidylcholine.

Reactions catalysed:
PC(16:0/16:0) => LysoPC(16:0/0:0)
PE(16:0/16:0) => LysoPE(16:0/0:0)

Enzyme or complex: Cytosolic phospholipase A2 beta (PLA2G4B, UniProt P0C869)